Majority of mitochondrial proteins/enzymes undergo reversible lysine acetylation
Understanding the acetylome: translating targeted proteomics into meaningful physiology. Andrew Philp, et al. Am J Physiol Cell Physiol. 2014 Nov 1;307(9):C763-C773. PMC4216940, Fig. 2

The majority of mitochondrial proteins/enzymes undergo reversible lysine acetylation. Each protein involved in β-oxidation, the tricarboxylic acid (TCA) cycle, and the electron transport chain (ETC) contain multiple acetylation residues in rodent and human skeletal muscle. Each metabolite of the respective mitochondrial pathway is identified in colored boxes; acetylated protein/enzyme regulating substrate oxidation is highlighted in red. ACADVL, acyl-CoA dehydrogenase, very long chain; ECHS1, enoyl-CoA dehydrogenase, short chain 1; HADHA, hydroxyacyl-CoA dehydrogenase; ACAA2, acetyl-CoA acyltransferase 2; NDUFV, NADH dehydrogenase (ubiquinone) flavoprotein; ETFDH, electron-transferring-flavoprotein dehydrogenase; UQCRB, ubiquinol-cytochrome c reductase-binding protein; COX4, cytochrome oxidase 4; Cytc, cytochrome c; ATP5A, ATP synthase subunit α; ACO, aconitase; IDH, isocitrate dehydrogenase; αKGDH, α-ketoglutarate dehydrogenase; SCS, succinyl-CoA synthase; SDH, succinate dehydrogenase; FH, fumarate hydratase; MDH, malate dehydrogenase; CS, citrate synthase. [Modified from data reported by Lundby et al. ().]

Text mining of the figure suggests these Homo sapiens genes: ACADVL, ECHS1, ACY1, CS, HADHA, ACAA2, FH, ETFDH, UQCRB
